# serine palmitoyltransferase small subunit B
Class: enzyme
Family: Serine palmitoyltransferase
Genes: human SPTSSB; mouse Sptssb; rat Sptssb

Ligands:
compound 18 [PMID: 32330443] (inhibitor, inhibition; pKi 5.8; human; PMID 32330443)